Foxa2 (MGI:MGI:1347476)
Organism: Mus musculus
Type: Gene Ontology causal activity model

Annotated activities:
- Foxa2 has DNA-binding transcription activator activity, RNA polymerase II-specific; input Lmx1a [PMID 22696295]
- Foxa2 has DNA-binding transcription factor activity; input Tbx1 [PMID 22921202]
- Foxa2 has DNA-binding transcription factor activity [PMID 12488434]
- Foxa2 has DNA-binding transcription factor activity; input Wnt7b [PMID 11914369]
- Foxa2 has DNA-binding transcription factor activity, RNA polymerase II-specific; input Pdx1 [PMID 14701942]
- Foxa2 has DNA-binding transcription factor activity, RNA polymerase II-specific; input Apob; occurs in intestine [PMID 10859308]
- Foxa2 has RNA polymerase II cis-regulatory region sequence-specific DNA binding; input Gata4 [PMID 15987774]
- Foxa2 has RNA polymerase II cis-regulatory region sequence-specific DNA binding [PMID 15485926]
- Foxa2 has chromatin binding; input Pck1 [PMID 22780989]
- Foxa2 has double-stranded DNA binding [PMID 23117660]
- Foxa2 acts causally upstream of or within anatomical structure formation involved in morphogenesis (results in formation of anatomical entity primitive streak) [PMID 10498685]
- Foxa2 acts causally upstream of or within positive regulation of transcription by RNA polymerase II (input Gcg) [PMID 15539431]
- Foxa2 acts causally upstream of or within regulation of DNA-templated transcription [PMID 12488434]
- Foxa2 acts causally upstream of or within positive regulation of transcription by RNA polymerase II (input Wnt7b) [PMID 11914369]
- Foxa2 acts causally upstream of or within positive regulation of neuron differentiation [PMID 17596284, PMID 17922007]
- Foxa2 acts causally upstream of or within cell fate specification [PMID 18076286]
- Foxa2 acts causally upstream of or within signal transduction involved in regulation of gene expression [PMID 18462699]
- Foxa2 acts causally upstream of or within primitive streak formation [PMID 11291865]
- Foxa2 acts causally upstream of or within negative regulation of neuron differentiation (occurs in future hindbrain) [PMID 17922007]
- Foxa2 acts causally upstream of or within pattern specification process (occurs in extraembryonic visceral endoderm) [PMID 10498685]
- Foxa2 acts causally upstream of or within regulation of gene expression (occurs in dopaminergic neuron; occurs in midbrain; input Nkx2-2) [PMID 17596284]
- Foxa2 acts causally upstream of or within positive regulation of transcription by RNA polymerase II (input Lmx1a) [PMID 22696295]
- Foxa2 acts causally upstream of or within regulation of steroid metabolic process [PMID 22737085]
- Foxa2 acts causally upstream of or within positive regulation of smoothened signaling pathway [PMID 23383217]
- Foxa2 acts causally upstream of or within positive regulation of transcription by RNA polymerase II (input Corin) [PMID 22696295]
- Foxa2 acts causally upstream of or within anatomical structure morphogenesis [PMID 9226455]
- Foxa2 acts causally upstream of or within anatomical structure formation involved in morphogenesis (results in formation of anatomical entity nucleus pulposus) [PMID 23383217]
- Foxa2 acts causally upstream of or within endocrine pancreas development (results in development of islets of Langerhans) [PMID 15680365]
- Foxa2 acts causally upstream of or within regulation of lipid metabolic process [PMID 22737085]
- Foxa2 acts causally upstream of or within connective tissue development (results in development of nucleus pulposus) [PMID 23383217]
- Foxa2 acts causally upstream of or within lung epithelial cell differentiation (occurs in lung; results in acquisition of features of epithelial cell of lung) [PMID 15668254]
- Foxa2 acts causally upstream of or within regulation of gene expression (occurs in midbrain; occurs in dopaminergic neuron; input Th) [PMID 17596284]
- Foxa2 acts causally upstream of or within regulation of gene expression (occurs in dopaminergic neuron; occurs in midbrain; input Ddc) [PMID 17596284]
- Foxa2 acts causally upstream of or within Notch signaling pathway [PMID 25446530]
- Foxa2 acts causally upstream of or within dopaminergic neuron differentiation [PMID 18076286]
- Foxa2 acts causally upstream of or within cell differentiation in hindbrain (occurs in future hindbrain; results in acquisition of features of serotonergic neuron) [PMID 17922007]
- Foxa2 acts causally upstream of or within anterior/posterior pattern specification (occurs in epiblast) [PMID 10498685]
- Foxa2 acts causally upstream of or within adult locomotory behavior [PMID 18076286]
- Foxa2 acts causally upstream of or within regulation of gene expression (occurs in dopaminergic neuron; occurs in midbrain; input Nr4a2) [PMID 17596284]
- Foxa2 acts causally upstream of or within positive regulation of transcription by RNA polymerase II (input Apob) [PMID 10859308]
- Foxa2 acts causally upstream of or within cell development (occurs in islets of Langerhans; occurs in pancreatic A cell) [PMID 15680365]
- Foxa2 acts causally upstream of or within lung development (results in development of lung) [PMID 15668254]
- Foxa2 acts causally upstream of or within neuron fate specification (occurs in future hindbrain; results in specification of serotonergic neuron) [PMID 17922007]
- Foxa2 acts causally upstream of or within cell differentiation in hindbrain (occurs in future hindbrain; results in acquisition of features of motor neuron) [PMID 17922007]
- Foxa2 acts causally upstream of or within neuron fate specification (occurs in midbrain; results in specification of dopaminergic neuron) [PMID 17596284]
- Foxa2 acts causally upstream of or within regulation of gene expression (occurs in dopaminergic neuron; occurs in midbrain; input Neurog2) [PMID 17596284]
- Foxa2 acts causally upstream of or within somite rostral/caudal axis specification [PMID 11291865]
- Foxa2 acts causally upstream of or within in utero embryonic development [PMID 9152011]
- Foxa2 acts causally upstream of or within epithelial tube branching involved in lung morphogenesis (occurs in lung) [PMID 15668254]
- Foxa2 acts causally upstream of or within positive regulation of transcription by RNA polymerase II (input Afp) [PMID 9152011]
- Foxa2 acts causally upstream of or within positive regulation of transcription by RNA polymerase II (input Ttr) [PMID 9152011]
- Foxa2 acts causally upstream of or within positive regulation of transcription by RNA polymerase II (input Lmx1b) [PMID 22696295]
- Foxa2 acts causally upstream of or within dorsal/ventral neural tube patterning (occurs in notochord) [PMID 23383217]
- Foxa2 acts causally upstream of or within dorsal/ventral neural tube patterning (occurs in neural tube) [PMID 18590716]
- Foxa2 acts causally upstream of or within ectoderm formation (results in formation of anatomical entity embryo ectoderm) [PMID 10498685]
- Foxa2 acts causally upstream of or within regulation of gene expression (occurs in midbrain; occurs in dopaminergic neuron; input En1) [PMID 17596284]
- Foxa2 acts causally upstream of or within dorsal/ventral pattern formation (occurs in embryo mesoderm) [PMID 10498685]
- Foxa2 has sequence-specific DNA binding; occurs in liver [PMID 22737085]
- Foxa2 has sequence-specific DNA binding; input Pdx1 [PMID 14701942]
- Foxa2 has sequence-specific DNA binding; input Wnt7b [PMID 11914369]
Other statements:
- Foxa2 (located in nucleus (part of diencephalon floor plate)) [PMID 8813084]
- Foxa2 (located in nucleus (part of epithelial cell; part of alveolus epithelium)) [PMID 8813084]
- Foxa2 (located in nucleus (part of epithelial cell; part of bronchiole epithelium)) [PMID 8813084]
- Foxa2 (located in nucleus (part of gut)) [PMID 8813084]
- Foxa2 (located in nucleus (part of hindgut)) [PMID 15567715]
- Foxa2 (located in nucleus (part of left lung epithelium; part of epithelial cell)) [PMID 8813084]
- Foxa2 (located in nucleus (part of left lung rudiment epithelium; part of epithelial cell)) [PMID 8813084]
- Foxa2 (located in nucleus (part of liver)) [PMID 15567715]
- Foxa2 (located in nucleus (part of liver)) [PMID 8813084]
- Foxa2 (located in nucleus (part of lung)) [PMID 15567715]
- Foxa2 (located in nucleus (part of main bronchus epithelium; part of epithelial cell)) [PMID 8813084]
- Foxa2 (located in nucleus (part of midbrain lateral wall)) [PMID 8813084]
- Foxa2 (located in nucleus (part of neural tube floor plate)) [PMID 23383217]
- Foxa2 (located in nucleus (part of notochord)) [PMID 23383217]
- Foxa2 (located in nucleus (part of pharynx)) [PMID 15567715]
- Foxa2 (located in nucleus (part of right lung epithelium; part of epithelial cell)) [PMID 8813084]
- Foxa2 (located in nucleus (part of right lung rudiment epithelium; part of epithelial cell)) [PMID 8813084]
- Foxa2 (located in nucleus (part of trachea epithelium; part of epithelial cell)) [PMID 8813084]
- Foxa2 (located in nucleus) [PMID 16364283]